AQP1: pathway-derived functional interactions
Reactome functional interaction network. Organism: Homo sapiens.

- AQP1 is acted on by [expression control] TP53.